References for The Oligogalacturonate-specific Porin (KdgM) Family (TC 1.B.35)

Blot, N., C. Berrier, N. Hugouvieux-Cotte-Pattat, A. Ghazi and G. Condemine. (2002). The oligogalacturonate specific porin KdgM of Erwinia chrysanthemi belongs to a new porin family. J. Biol. Chem. 277: 7936-7944.
Condemine G., Ghazi A. (2007). Differential regulation of two oligogalacturonate outer membrane channels, KdgN and KdgM, of Dickeya dadantii (Erwinia chrysanthemi). J Bacteriol. 189: 5955-5962.
Condemine, G., C. Berrier, J. Plumbridge, and A. Ghazi. (2005). Function and expression of an N-acetylneuraminic acid-inducible outer membrane channel in Escherichia coli. J. Bacteriol. 187: 1959-1965.
Freeman, T.C., Jr, S.J. Landry, and W.C. Wimley. (2011). The prediction and characterization of YshA, an unknown outer-membrane protein from Salmonella typhimurium. Biochim. Biophys. Acta. 1808: 287-297.
García-Sureda, L., A. Doménech-Sánchez, M. Barbier, C. Juan, J. Gascó, and S. Albertí. (2011). OmpK26, a novel porin associated with carbapenem resistance in Klebsiella pneumoniae. Antimicrob. Agents Chemother. 55: 4742-4747.
Giri, J., J.M. Tang, C. Wirth, C.M. Peneff, and B. Eisenberg. (2012). Single-channel measurements of an N-acetylneuraminic acid-inducible outer membrane channel in Escherichia coli. Eur Biophys. J. 41: 259-271.
Hutter, C.A., R. Lehner, C.h. Wirth, G. Condemine, C. Peneff, and T. Schirmer. (2014). Structure of the oligogalacturonate-specific KdgM porin. Acta Crystallogr D Biol Crystallogr 70: 1770-1778.
Signorell, G.A., M. Chami, G. Condemine, A.D. Schenk, A. Philippsen, A. Engel, and H.W. Remigy. (2007). Projection maps of three members of the KdgM outer membrane protein family. J Struct Biol 160: 395-403.
Wargacki, A.J., E. Leonard, M.N. Win, D.D. Regitsky, C.N. Santos, P.B. Kim, S.R. Cooper, R.M. Raisner, A. Herman, A.B. Sivitz, A. Lakshmanaswamy, Y. Kashiyama, D. Baker, and Y. Yoshikuni. (2012). An engineered microbial platform for direct biofuel production from brown macroalgae. Science 335: 308-313.
Wirth C., Condemine G., Boiteux C., Berneche S., Schirmer T. and Peneff CM. (2009). NanC crystal structure, a model for outer-membrane channels of the acidic sugar-specific KdgM porin family. J Mol Biol. 394(4):718-31.